Protein: Glrb (glycine receptor, beta subunit)
Species: Mus musculus
Database: PhosphoSitePlus regulatory sites
Protein type: Channel, ligand-gated; Membrane protein, integral; Membrane protein, multi-pass; Transporter; Transporter, ion channel
UniProt: P48168

Modified sites with a known effect (1):
- S425 phosphorylation: NDFSIVGsLPRDFEL | domain Neur_chan_memb | function: receptor internalization, induced; molecular association, regulation; intracellular localization | process: neural plasticity; endocytosis, induced | protein binding: PACSIN1 (induced); gephyrin (disrupted) | PMID 21829170; 35879097
